DNA polymerase III subunit alpha, Gram-positive type
KEGG ortholog K03763
Symbol: polC
EC: 2.7.7.7

Pathways:
DNA replication (map03030)
Mismatch repair (map03430)
Homologous recombination (map03440)

Functional classification:
KEGG Orthology (KO) > Brite Hierarchies > Protein families: genetic information processing > DNA replication proteins
KEGG Orthology (KO) > Brite Hierarchies > Protein families: genetic information processing > DNA repair and recombination proteins
Enzymes > 2. Transferases > 2.7  Transferring phosphorus-containing groups > 2.7.7  Nucleotidyltransferases > 2.7.7.7  DNA-directed DNA polymerase
DNA replication proteins > Prokaryotic type > DNA Replication Elongation Factors > Elongation factors (bacterial) > DNA polymerase III holoenzyme
DNA repair and recombination proteins > Prokaryotic type > SSBR (single strand breaks repair) > MMR (mismatch excision repair) > DNA polymerase III holoenzyme

Genes in model organisms:
Bacillus subtilis subsp. subtilis 168: polC

Cross-references:
COG: COG2176
GO: 0003887

References:
Engelen S et al. Distinct co-evolution patterns of genes associated to bacterial DNA polymerase III DnaE and PolC. BMC Genomics 13:69 (2012) doi:10.1186/1471-2164-13-69
